Air Pollutants (part 49 of 49)
Mus musculus, Comparative Toxicogenomics Database, MeSH D000393

- Air Pollutants results in increased microglial cell activation, in Prefrontal Cortex (PMID 24690596)
- Air Pollutants results in increased microglial cell activation, in Corpus Callosum (PMID 24690596)
- N-(3,5-bis(trifluoromethyl)phenyl)-5-chloro-2-hydroxybenzamide inhibits the reaction [[Air Pollutants results in increased abundance of Particulate Matter] which results in increased microglial cell activation], in Arcuate Nucleus of Hypothalamus (PMID 25358444)
- [Air Pollutants results in increased abundance of Particulate Matter] which results in increased microglial cell migration, in Arcuate Nucleus of Hypothalamus (PMID 25358444)
- N-(3,5-bis(trifluoromethyl)phenyl)-5-chloro-2-hydroxybenzamide inhibits the reaction [[Air Pollutants results in increased abundance of Particulate Matter] which results in increased microglial cell migration], in Arcuate Nucleus of Hypothalamus (PMID 25358444)
- [Air Pollutants results in increased abundance of Particulate Matter] which results in increased microglial cell proliferation, in Brain, Hippocampus (PMID 33794265)
- [Air Pollutants results in increased abundance of Particulate Matter] which results in decreased mitochondrion organization, in Lung, Epithelial Cells, Mitochondria (PMID 33780121)
- [Air Pollutants results in increased abundance of Particulate Matter] which results in increased mitochondrion organization, in Brain, Mitochondria (PMID 39180775)
- ADIPOQ protein inhibits the reaction [[Air Pollutants results in increased abundance of Ozone] which results in increased monocyte extravasation], in Pulmonary Alveoli (PMID 22474022)
- [Air Pollutants results in increased abundance of Ozone] which results in decreased monocyte extravasation, in Pulmonary Alveoli (PMID 22066571)
- [Air Pollutants results in increased abundance of Ozone] which results in increased monocyte extravasation, in Pulmonary Alveoli (PMID 22474022, 23019345, 25010831)
- [Ovalbumin co-treated with [Air Pollutants results in increased abundance of Ozone]] results in increased monocyte extravasation, in Pulmonary Alveoli (PMID 24188200)
- PRDX1 promotes the reaction [[Air Pollutants results in increased abundance of Ozone] which results in increased monocyte extravasation], in Pulmonary Alveoli (PMID 23019345)
- sodium bisulfide inhibits the reaction [[Air Pollutants results in increased abundance of Ozone] which results in increased monocyte extravasation], in Pulmonary Alveoli (PMID 25010831)
- TNFRSF1A affects the reaction [[Air Pollutants results in increased abundance of Ozone] which results in increased monocyte extravasation], in Pulmonary Alveoli (PMID 22066571)
- [Air Pollutants results in increased abundance of Particulate Matter] which results in increased monocyte migration into blood stream, in Blood (PMID 25358444)
- N-(3,5-bis(trifluoromethyl)phenyl)-5-chloro-2-hydroxybenzamide inhibits the reaction [[Air Pollutants results in increased abundance of Particulate Matter] which results in increased monocyte migration into blood stream], in Blood (PMID 25358444)
- [[Air Pollutants results in increased abundance of Particulate Matter] which co-treated with Lipopolysaccharides] results in increased muscle atrophy, in Stomach (PMID 35098763)
- [Air Pollutants results in increased abundance of [Ozone co-treated with Soot]] which results in decreased NADH dehydrogenase (ubiquinone) activity, in Lung, Mitochondria (PMID 34911549)
- [Air Pollutants results in increased abundance of Ozone] which results in decreased NADH dehydrogenase (ubiquinone) activity, in Lung, Mitochondria (PMID 34911549)
- [Air Pollutants results in increased abundance of [Soot co-treated with Ozone]] which results in decreased NADH dehydrogenase (ubiquinone) activity, in Lung, Mitochondria (PMID 34911549)
- [Air Pollutants results in increased abundance of Soot] which results in decreased NADH dehydrogenase (ubiquinone) activity, in Lung, Mitochondria (PMID 34911549)
- [Air Pollutants results in increased abundance of Particulate Matter] which results in increased NAD(P)H oxidase H2O2-forming activity, in Lung (PMID 33780121)
- [Air Pollutants results in increased abundance of [Ozone co-treated with Soot]] which results in increased necrotic cell death, in Lung, Bronchi, Epithelial Cells (PMID 34911549)
- [Air Pollutants results in increased abundance of Ozone] which results in increased necrotic cell death, in Lung, Bronchi, Epithelial Cells (PMID 34911549)
- [Air Pollutants results in increased abundance of Particulate Matter] which results in increased necrotic cell death, in Placenta (PMID 39002939)
- [Air Pollutants results in increased abundance of Particulate Matter] which results in increased negative regulation of cell population proliferation, in Spermatogonia (PMID 37858773)
- parthenolide inhibits the reaction [[Air Pollutants results in increased abundance of Particulate Matter] which results in increased negative regulation of cell population proliferation], in Spermatogonia (PMID 37858773)
- [[[Air Pollutants results in increased abundance of Particulate Matter] which results in increased abundance of Magnetite Nanoparticles] which results in increased negative regulation of cholesterol efflux] which results in increased abundance of Cholesterol, in RAW 264.7 Cells (PMID 35913497)
- [Air Pollutants results in increased abundance of Particulate Matter] which results in increased negative regulation of feeding behavior (PMID 36858098)
- [Air Pollutants results in increased abundance of [Ozone co-treated with Soot]] which results in decreased negative regulation of heart rate, in Heart (PMID 20540624)
- [Air Pollutants results in increased abundance of Particulate Matter] which results in increased negative regulation of mitochondrial membrane potential, in Neural Stem Cells, Cell Line, Tumor (PMID 35608139)
- [Air Pollutants results in increased abundance of Particulate Matter] which results in increased negative regulation of protein kinase B signaling, in Spermatogonia (PMID 37858773)
- [Air Pollutants results in increased abundance of Particulate Matter] which results in increased negative regulation of superoxide dismutase activity, in Microglia, Cell Line, Transformed (PMID 34037319)
- [Air Pollutants results in increased abundance of Particulate Matter] which results in increased negative regulation of superoxide dismutase activity, in Neural Stem Cells, Cell Line, Tumor (PMID 35608139)
- Oils, Volatile inhibits the reaction [[Air Pollutants results in increased abundance of Particulate Matter] which results in increased negative regulation of superoxide dismutase activity], in Microglia, Cell Line, Transformed (PMID 34037319)
- Air Pollutants results in decreased neurogenesis, in Dentate Gyrus (PMID 32636363)
- [Air Pollutants results in increased abundance of Particulate Matter] which results in increased neuron death, in Hippocampus, Neurons (PMID 37074955)
- ADIPOQ protein inhibits the reaction [[Air Pollutants results in increased abundance of Ozone] which results in increased neutrophil extravasation], in Pulmonary Alveoli (PMID 22474022)
- [Air Pollutants results in increased abundance of Ozone] promotes the reaction [Ovalbumin results in increased neutrophil extravasation], in Pulmonary Alveoli (PMID 23747851, 24188200)
- [Air Pollutants results in increased abundance of Ozone] which results in increased neutrophil extravasation, in Lung (PMID 28891433)
- [Air Pollutants results in increased abundance of Ozone] which results in increased neutrophil extravasation, in Pulmonary Alveoli (PMID 22474022, 23019345, 24381131)
- [Air Pollutants results in increased abundance of Ozone] which results in increased neutrophil extravasation, in Mucous Membrane (PMID 26203683)
- [Dexamethasone co-treated with SB 239063] inhibits the reaction [[Air Pollutants results in increased abundance of Ozone] promotes the reaction [Ovalbumin results in increased neutrophil extravasation]], in Pulmonary Alveoli (PMID 24188200)
- IL17A protein promotes the reaction [[Air Pollutants results in increased abundance of Ozone] which results in increased neutrophil extravasation], in Pulmonary Alveoli (PMID 22474022)
- [MBL1 co-treated with MBL2] promotes the reaction [[Air Pollutants results in increased abundance of Ozone] which results in increased neutrophil extravasation], in Pulmonary Alveoli (PMID 27106289)
- PRDX1 promotes the reaction [[Air Pollutants results in increased abundance of Ozone] which results in increased neutrophil extravasation], in Pulmonary Alveoli (PMID 23019345)
- sodium bisulfide inhibits the reaction [[Air Pollutants results in increased abundance of Ozone] which results in increased neutrophil extravasation], in Pulmonary Alveoli (PMID 25010831, 26731380)
- TNFRSF1A affects the reaction [[Air Pollutants results in increased abundance of Ozone] which results in increased neutrophil extravasation], in Pulmonary Alveoli (PMID 22066571)
- TNFRSF1B promotes the reaction [[Air Pollutants results in increased abundance of Ozone] which results in increased neutrophil extravasation], in Pulmonary Alveoli (PMID 24823369)
- [[Air Pollutants results in increased abundance of Particulate Matter] which co-treated with Ovalbumin] results in increased neutrophil migration, in Lung (PMID 36068749)
- [Air Pollutants results in increased abundance of Particulate Matter] which results in increased neutrophil migration, in Lung (PMID 29753072)
- [Air Pollutants results in increased abundance of Particulate Matter] which results in increased neutrophil migration, in Lung, Neutrophils (PMID 35795853)
- PRKAA2 protein affects the reaction [[Air Pollutants results in increased abundance of Particulate Matter] which results in increased neutrophil migration], in Lung (PMID 29753072)
- [PRKAA2 protein affects the susceptibility to [Air Pollutants results in increased abundance of Particulate Matter]] which affects neutrophil migration, in Lung (PMID 29753072)
- salvianolic acid B inhibits the reaction [[Air Pollutants results in increased abundance of Particulate Matter] which results in increased neutrophil migration], in Lung, Neutrophils (PMID 35795853)
- ST2825 inhibits the reaction [[Air Pollutants results in increased abundance of Particulate Matter] which results in increased neutrophil migration], in Lung, Neutrophils (PMID 35795853)
- [Air Pollutants results in increased abundance of Particulate Matter] which results in increased nitric oxide biosynthetic process, in Plasma (PMID 30391838)
- [Air Pollutants results in increased abundance of Particulate Matter] which results in increased NLRP3 inflammasome complex assembly, in Bone Marrow, Macrophages, Cells, Cultured (PMID 37062408)
- Lipopolysaccharides promotes the reaction [[Air Pollutants results in increased abundance of Particulate Matter] which results in increased NLRP3 inflammasome complex assembly], in Bone Marrow, Macrophages, Cells, Cultured (PMID 37062408)
- [Air Pollutants results in increased abundance of Particulate Matter] which affects norepinephrine metabolic process, in Urine (PMID 33241196)
- [[Air Pollutants results in increased abundance of Particulate Matter] which affects norepinephrine metabolic process] which results in increased abundance of Norepinephrine, in Urine (PMID 33241196)
- [Air Pollutants results in increased abundance of Particulate Matter] which affects ossification, in Bone and Bones (PMID 37792558)
- [Air Pollutants results in increased abundance of Particulate Matter] which results in increased osteoclast proliferation, in Bone Marrow (PMID 37792558)
- [Air Pollutants results in increased abundance of Particulate Matter] which affects oxygen metabolic process (PMID 24886175)
- [Air Pollutants results in increased abundance of Particulate Matter] affects the reaction [PRKAA2 protein affects peptidyl-tyrosine modification], in Lung (PMID 29753072)
- [Air Pollutants results in increased abundance of Particulate Matter] affects the reaction [PRKAA2 protein affects peptidyl-tyrosine modification], in Heart (PMID 29753072)
- [Air Pollutants results in increased abundance of Particulate Matter] affects the reaction [[PRKAA2 protein affects peptidyl-tyrosine modification] which affects the abundance of 3-nitrotyrosine], in Lung (PMID 29753072)
- [[Air Pollutants results in increased abundance of Particulate Matter] affects the reaction [PRKAA2 protein affects peptidyl-tyrosine modification]] which results in increased abundance of 3-nitrotyrosine, in Heart (PMID 29753072)
- [Air Pollutants results in increased abundance of Particulate Matter] which results in increased peptidyl-tyrosine modification, in Lung (PMID 29753072)
- [Air Pollutants results in increased abundance of Particulate Matter] which results in increased peptidyl-tyrosine modification, in Heart (PMID 29753072)
- [[Air Pollutants results in increased abundance of Particulate Matter] which results in increased peptidyl-tyrosine modification] which results in increased abundance of 3-nitrotyrosine, in Lung (PMID 29753072)
- [[Air Pollutants results in increased abundance of Particulate Matter] which results in increased peptidyl-tyrosine modification] which results in increased abundance of 3-nitrotyrosine, in Heart (PMID 29753072)
- [Air Pollutants results in increased abundance of Particulate Matter] which results in increased positive regulation of apoptotic process, in Microglia, Cell Line, Transformed (PMID 34037319)
- APP affects the reaction [[Air Pollutants results in increased abundance of Particulate Matter] which results in increased positive regulation of astrocyte activation], in Hippocampus, Astrocytes (PMID 37074955)
- [Air Pollutants results in increased abundance of Particulate Matter] which results in increased positive regulation of autophagosome assembly, in Brain (PMID 34037319)
- [Air Pollutants results in increased abundance of Particulate Matter] which results in increased positive regulation of autophagosome assembly, in Microglia, Cell Line, Transformed (PMID 34037319)
- [Air Pollutants results in increased abundance of Particulate Matter] which results in increased positive regulation of autophagosome assembly, in Spermatogonia (PMID 37858773)
- Oils, Volatile inhibits the reaction [[Air Pollutants results in increased abundance of Particulate Matter] which results in increased positive regulation of autophagosome assembly], in Brain (PMID 34037319)
- Oils, Volatile inhibits the reaction [[Air Pollutants results in increased abundance of Particulate Matter] which results in increased positive regulation of autophagosome assembly], in Microglia, Cell Line, Transformed (PMID 34037319)
- 3-methyladenine inhibits the reaction [[Air Pollutants results in increased abundance of Particulate Matter] which results in increased positive regulation of autophagy], in Spermatogonia (PMID 37858773)
- [Air Pollutants results in increased abundance of Particulate Matter] which results in increased positive regulation of autophagy, in Spermatogonia (PMID 37858773)
- [Air Pollutants results in increased abundance of Particulate Matter] which results in increased positive regulation of cellular extravasation, in Lung, Macrophages, Alveolar (PMID 34331613)
- [Air Pollutants results in increased abundance of Particulate Matter] which results in increased positive regulation of cellular extravasation, in Lung, Neutrophils (PMID 34331613)
- [Air Pollutants results in increased abundance of Particulate Matter] which results in increased positive regulation of cellular extravasation, in Lung, Lymphocytes (PMID 34331613)
- [[Air Pollutants results in increased abundance of Particulate Matter] which results in increased positive regulation of cytokine production involved in inflammatory response] which results in increased expression of and results in increased secretion of CXCL1 protein, in Lung (PMID 30682754)
- [[Air Pollutants results in increased abundance of Particulate Matter] which results in increased positive regulation of cytokine production involved in inflammatory response] which results in increased expression of and results in increased secretion of IL6 protein, in Lung (PMID 30682754)
- Air Pollutants results in increased positive regulation of epithelial to mesenchymal transition, in Bronchi, Epithelium (PMID 30641074)
- [Air Pollutants results in increased abundance of Particulate Matter] which results in increased positive regulation of ferroptosis, in Neural Stem Cells, Cell Line, Tumor (PMID 35608139)
- ferrostatin-1 inhibits the reaction [[Air Pollutants results in increased abundance of Particulate Matter] which results in increased positive regulation of ferroptosis], in Neural Stem Cells, Cell Line, Tumor (PMID 35608139)
- [Air Pollutants results in increased abundance of Particulate Matter] which results in increased positive regulation of inflammatory response, in Lung (PMID 34331613)
- Air Pollutants affects positive regulation of interleukin-6 production, in Lung (PMID 24045146)
- [[Air Pollutants results in increased abundance of Particulate Matter] which results in increased abundance of Magnetite Nanoparticles] which results in increased positive regulation of macrophage derived foam cell differentiation, in Aorta, Foam Cells (PMID 35913497)
- Air Pollutants results in increased positive regulation of microglial cell activation, in Olfactory Bulb (PMID 27865893)
- Air Pollutants results in increased positive regulation of microglial cell activation, in Hippocampus (PMID 27865893)
- APP affects the reaction [[Air Pollutants results in increased abundance of Particulate Matter] which results in increased positive regulation of microglial cell activation], in Hippocampus, Microglia (PMID 37074955)
- [Air Pollutants results in increased abundance of Particulate Matter] which results in increased positive regulation of nitric oxide biosynthetic process, in Neural Stem Cells, Cell Line, Tumor (PMID 35608139)
- [Air Pollutants results in increased abundance of Particulate Matter] which results in increased positive regulation of reactive oxygen species biosynthetic process, in Microglia, Cell Line, Transformed (PMID 34037319)
- [Air Pollutants results in increased abundance of Particulate Matter] which results in increased positive regulation of reactive oxygen species biosynthetic process, in Neural Stem Cells, Cell Line, Tumor (PMID 35608139)
- Oils, Volatile inhibits the reaction [[Air Pollutants results in increased abundance of Particulate Matter] which results in increased positive regulation of reactive oxygen species biosynthetic process], in Microglia, Cell Line, Transformed (PMID 34037319)
- Air Pollutants results in increased positive regulation of response to drug, in Bronchi (PMID 30641074)
- [Air Pollutants results in increased positive regulation of response to drug] which results in increased susceptibility to Methacholine Chloride, in Bronchi (PMID 30641074)
- Air Pollutants results in increased positive regulation of tissue remodeling, in Bronchi (PMID 30641074)
- Air Pollutants affects positive regulation of tumor necrosis factor production, in Serum (PMID 24045146)
- Air Pollutants affects positive regulation of tumor necrosis factor production, in Lung (PMID 24045146)
- [Air Pollutants results in increased abundance of Particulate Matter] which results in decreased proton-transporting ATP synthase activity, rotational mechanism, in Brain, Mitochondria (PMID 39180775)
- [Air Pollutants results in increased abundance of Particulate Matter] which affects purine nucleoside metabolic process, in Plasma (PMID 39002939)
- [[Air Pollutants results in increased abundance of Particulate Matter] which affects purine nucleoside metabolic process] which affects the abundance of Adenosine, in Plasma (PMID 39002939)
- [Air Pollutants results in increased abundance of Particulate Matter] which affects pyrimidine nucleoside metabolic process, in Plasma (PMID 39002939)
- [[Air Pollutants results in increased abundance of Particulate Matter] which affects pyrimidine nucleoside metabolic process] which affects the abundance of Deoxycytidine, in Plasma (PMID 39002939)
- [Air Pollutants results in increased abundance of Particulate Matter] which results in increased pyroptosis, in Lung, Macrophages (PMID 34029838)
- benzyloxycarbonyltyrosyl-valyl-alanyl-aspartic acid fluoromethyl ketone inhibits the reaction [[Air Pollutants results in increased abundance of Particulate Matter] which results in increased pyroptosis], in Lung, Macrophages (PMID 34029838)
- [Air Pollutants results in increased abundance of Particulate Matter] which affects reactive oxygen species metabolic process, in Lung (PMID 33780121)
- [[Air Pollutants results in increased abundance of Particulate Matter] which affects reactive oxygen species metabolic process] which results in increased abundance of Reactive Oxygen Species, in Lung (PMID 33780121)
- [Lipopolysaccharides affects the susceptibility to [Air Pollutants results in increased abundance of Particulate Matter]] which results in increased reactive oxygen species metabolic process, in Bone Marrow, Macrophages, Cells, Cultured (PMID 37062408)
- [[Lipopolysaccharides affects the susceptibility to [Air Pollutants results in increased abundance of Particulate Matter]] which results in increased reactive oxygen species metabolic process] which results in increased abundance of Reactive Oxygen Species, in Bone Marrow, Macrophages, Cells, Cultured (PMID 37062408)
- [Air Pollutants results in increased abundance of Particulate Matter] which affects regulation of cell size, in Adipose Tissue, Brown, Adipocytes (PMID 38705039)
- [Air Pollutants results in increased abundance of Particulate Matter] which affects regulation of heart rate, in Heart (PMID 39002939)
- [Air Pollutants results in increased abundance of Particulate Matter] which affects regulation of heart rate, in Fetus, Heart (PMID 39002939)
- [Air Pollutants results in increased abundance of Particulate Matter] which affects regulation of heart rate, in Umbilical Arteries (PMID 39002939)
- Air Pollutants affects response to oxidative stress (PMID 24045146)
- [Air Pollutants results in increased abundance of Particulate Matter] which results in increased RNA methylation, in Lung (PMID 30731271)
- [Air Pollutants results in increased abundance of Particulate Matter] which affects sphingolipid metabolic process, in Liver (PMID 36858098)
- [[Air Pollutants results in increased abundance of Particulate Matter] which affects sphingolipid metabolic process] which results in increased abundance of Sphingomyelins, in Liver (PMID 36858098)
- [Air Pollutants results in increased abundance of Particulate Matter] which affects steroid metabolic process, in Urine (PMID 33241196)
- [Air Pollutants results in increased abundance of Particulate Matter] which affects steroid metabolic process, in Plasma (PMID 33241196)
- [[Air Pollutants results in increased abundance of Particulate Matter] which affects steroid metabolic process] which results in increased abundance of Corticosterone, in Urine (PMID 33241196)
- [[Air Pollutants results in increased abundance of Particulate Matter] which affects steroid metabolic process] which results in increased abundance of Corticosterone, in Plasma (PMID 33241196)
- [Air Pollutants results in increased abundance of Particulate Matter] which results in decreased superoxide dismutase activity, in Lung (PMID 33780121)
- [Air Pollutants results in increased abundance of Ozone] which results in increased T cell extravasation, in Lung (PMID 28891433)
- [Air Pollutants results in increased abundance of Ozone] which results in increased T cell extravasation, in Pulmonary Alveoli (PMID 26731380)
- [Dexamethasone co-treated with SB 239063] inhibits the reaction [[Air Pollutants results in increased abundance of Ozone] promotes the reaction [Ovalbumin results in increased T cell extravasation]], in Pulmonary Alveoli (PMID 24188200)
- [IL2RG protein co-treated with RAG2 protein] promotes the reaction [[Air Pollutants results in increased abundance of Ozone] which results in increased T cell extravasation], in Lung (PMID 28891433)
- sodium bisulfide inhibits the reaction [[Air Pollutants results in increased abundance of Ozone] which results in increased T cell extravasation], in Pulmonary Alveoli (PMID 26731380)
- [Air Pollutants results in increased abundance of Particulate Matter] which affects triglyceride metabolic process, in Plasma (PMID 32780721)
- [Air Pollutants results in increased abundance of Particulate Matter] which affects triglyceride metabolic process, in Liver (PMID 32780721, 36858098)
- [[Air Pollutants results in increased abundance of Particulate Matter] which affects triglyceride metabolic process] which results in decreased abundance of Triglycerides, in Liver (PMID 36858098)
- [[Air Pollutants results in increased abundance of Particulate Matter] which affects triglyceride metabolic process] which results in increased abundance of Triglycerides, in Plasma (PMID 32780721)
- [[Air Pollutants results in increased abundance of Particulate Matter] which affects triglyceride metabolic process] which results in increased abundance of Triglycerides, in Liver (PMID 32780721)
- [Air Pollutants results in increased abundance of Particulate Matter] affects the reaction [Phenylephrine results in increased vasoconstriction], in Aorta, Thoracic (PMID 34327871)
- [Air Pollutants results in increased abundance of Particulate Matter] inhibits the reaction [Phenylephrine results in increased vasoconstriction], in Mesenteric Artery, Superior (PMID 35247710)
- TLR3 protein affects the reaction [[Air Pollutants results in increased abundance of Particulate Matter] inhibits the reaction [Phenylephrine results in increased vasoconstriction]], in Mesenteric Artery, Superior (PMID 35247710)
- [TLR3 protein affects the susceptibility to [Air Pollutants results in increased abundance of Particulate Matter]] affects the reaction [Serotonin results in increased vasoconstriction], in Aorta (PMID 35247710)
- [Air Pollutants results in increased abundance of Particulate Matter] inhibits the reaction [Acetylcholine results in increased vasodilation], in Mesenteric Artery, Superior (PMID 35247710)
- [Air Pollutants results in increased abundance of Particulate Matter] which affects visual learning, in Hippocampus (PMID 34150234)
